inproquone
Mus musculus, Comparative Toxicogenomics Database, MeSH C026480

Effects on cell and tissue processes:
- Chlorogenic Acid affects the reaction [[sodium arsenate affects metabolic process] which affects the abundance of inproquone], in Intestines (PMID 37797956)
- [sodium arsenate affects metabolic process] which affects the abundance of inproquone, in Intestines (PMID 37797956)
